2-Oxoadipate + Ammonia + NAD+ <=> 2-Aminomuconate + NADH + H+ + H2O
KEGG reaction R01937

Equation
2-Oxoadipate + Ammonia + NAD+ <=> 2-Aminomuconate + NADH + H+ + H2O

Compounds
  H2O (C00001, H2O)
  NAD+ (C00003, C21H28N7O14P2)
  NADH (C00004, C21H29N7O14P2)
  Ammonia (C00014, NH3)
  H+ (C00080, H)
  2-Oxoadipate (C00322, C6H8O5)
  2-Aminomuconate (C02220, C6H7NO4)

Substrate-product pairs
  NAD+ / NADH (RC00001)
  2-Oxoadipate / 2-Aminomuconate (RC00208)

Pathways
  Tryptophan metabolism (map00380)
  Metabolic pathways (map01100)

Enzymes
  (EC 1.5.1.-)

Comment
  NADPH (see R01938)
  possibly multi-step reaction

References
  NISHIZUKA Y et al. STUDIES ON THE METABOLISM OF THE BENZENE RING OF TRYPTOPHAN IN MAMMALIAN TISSUES. I. ENZYMIC FORMATION OF GLUTARIC ACID FROM 3-HYDROXYANTHRANILIC ACID. J Biol Chem 240:733-9 (1965) PMID:14275129
